Increase, Cell injury/death leads to Neuroinflammation
Key event relationship 365, AOP-Wiki
Upstream event: Increase, Cell injury/death
Downstream event: Neuroinflammation

Taxa (evidence): rat (high), mouse (high), Monkey (high), human and other cells in culture (high)
Life stages: All life stages (high)
Sex: Male, Female

Part of:
- Chronic binding of antagonist to N-methyl-D-aspartate receptors (NMDARs) during brain development leads to neurodegeneration with impairment in learning and memory in aging (AOP 12)
- Binding of electrophilic chemicals to SH(thiol)-group of proteins and /or to seleno-proteins involved in protection against oxidative stress during brain development leads to impairment of learning and memory (AOP 17)
- Binding of agonists to ionotropic glutamate receptors in adult brain causes excitotoxicity that mediates neuronal cell death, contributing to learning and memory impairment. (AOP 48)

Description:
The pioneering work of Kreutzberg and coworkers (1995, 1996) has shown that neuronal injury leads to neuroinflammation, with microglia and astrocyte reactivities. Several chemokines and chemokines receptors (fraktalkine, CD200) control the neuron-microglia interactions, and a loss of this control can trigger microglial reactivity (Blank and Prinz, 2013; Chapman et al., 2000; Streit et al., 2001). Upon injury causing neuronal death (mainly necrotic), signals termed Damage-Associated Molecular Patterns (DAMPs) are released by damaged neurons and promote microglial reactivity (Marin-Teva et al., 2011; Katsumoto et al., 2014). Toll-like receptors (TLRs) are pattern-recognition receptors that recognize specific pathogen- and danger-associated molecular signatures (PAMPs and DAMPs) and subsequently initiate inflammatory and immune responses. Microglial cells express TLRs, mainly TLR-2, which can detect neuronal cell death (for review, see Hayward and Lee, 2014). TLR-2 functions as a master sentry receptor to detect neuronal death and tissue damage in many different neurological conditions including nerve trans-section injury, traumatic brain injury and hippocampal excitotoxicity (Hayward and Lee, 2014). Astrocytes, the other cellular mediator of neuroinflammation (Ranshoff and Brown, 2012) are also able to sense tissue injury via TLR-3 (Farina et al., 2007; Rossi, 2015).

Biological plausibility:
It is widely accepted that cell/neuronal injury and death lead to neuroinflammation (microglial and astrocyte reactivities) in adult brain. In the developing brain, neuroinflammation was observed after neurodegeneration induced by excitotoxic lesions (Acarin et al., 1997; Dommergues et al., 2003) or after ethanol exposure (Tiwari et al., 2012; Ahmad et al., 2016). It is important to note that physiological activation of microglial cells is observed during normal brain development for removal of apoptotic debris (Ashwell 1990, 1991). But exposure to toxicant (ethanol), excitotoxic insults (kainic acid) or traumatic brain injury during development can also induce apoptosis in hippocampus and cerebral cortex, as measured either by TUNEL, BID or caspase 3 upregulation associated to an inflammatory response, as evidenced by increased level of pro- inflammatory cytokines IL-1b, TNF-a, of NO, of p65 NF-kB or of the marker of astrogliosis, glial fibrillary acidic protein (GFAP), suggesting that, during brain development, neuroinflammation can also be triggerred by apoptosis induced by several types of insult (Tiwari and Chopra, 2012; Baratz et al., 2015; Mesuret et al., 2014).

Empirical evidence:
Include consideration of temporal concordance here
Pb
In 3D cultures prepared from fetal rat brain cells exposed to Pb (10-6 - 10-4 M for 10 days), Pb-induced neuronal death was evidenced by a decrease of cholinergic and GABAergic markers associated to a decrease in protein content, and was accompanied by microglial and astrocyte reactivities (Zurich et al., 2002). These effects were more pronounced in immature than in differentiated cultures (Zurich et al., 2002). In adult rats, exposure to 100 ppm of Pb for 8 weeks caused neuronal death, evidenced by an increase in apoptosis (TUNEL) that was associated with microglial reactivity and an increase in IL-1b, TNF-a and i-NOS expression (Liu et al., 2012). Acute exposure to Pb (25 mg/kg, ip, for 3 days) increased GFAP and glutamate synthetase expression with impaiment of glutamate uptake and probable neuronal injury (Struzynska, 2000; Struzynska et al., 2001).
It is interesting to note that glial cells and in particular astrocytes are able to accumulate lead, suggesting that thes cells may be also a primary target of lead neurotoxic effects (Zurich et al., 1998; Lindhal et al., 1999).
Domoic acid
- Astrogliosis is one of the histopathological findings revealed by the assessment of brains derived from patients diagnosed with Amnesic Shellfish Poisoning (ASP) (reviewed in Pulido, 2008). In a reference study, where the brain of a patient after acute domoic acid (kainic acid-type neurotoxin that causes amnesic shellfish poisoning) intoxication has been examined in great detail gliosis has been detected in the overlying cortex, dorsal and ventral septal nuclei, the secondary olfactory areas and the nucleus accumbens (Cendes et al., 1995). Reactive astrogliosis has also been confirmed in the sixth cortical layer and subjacent white matter in the orbital and lateral basal areas, the first and second temporal gyri, the fusiform gyrus, the parietal parasagittal cortex, and the insula (Cendes et al., 1995).
- Adult rats have been assessed seven days after the administration of DomA (2.25 mg/kg i.p.) and revealed astrocytosis identified by glial fibrillary acidic protein (GFAP)-immunostaining and activation of microglia by GSI-B4 histochemistry (Appel et al., 1997). More investigators have suggested that DomA can activate microglia (Ananth et al., 2001; Chandrasekaran et al., 2004).
- DomA treatment (2 mg/kg once a day for 3 weeks) in mice significantly stimulates the expression of inflammatory mediators, including IL-1β (1.7 fold increase), TNF-α (2 fold increase), GFAP (1.4 fold increase), Cox-2 (3 fold increase), and iNOS (1.6 fold increase) compared to controls (Lu et al, 2013).
- Adult female and male mice have been injected i.p. with 4mg/kg (LD50) of DomA and Real-time PCR has been performed in the brain derived at 30, 60 and 240 min post-injection. The inflammatory response element cyclooxygenase 2 (COX-2) has been found to be 8 fold increased at the 30 and 60 min time points and then showed a descent back toward basal expression levels by 240 min (Ryan et al., 2005).
- Adult male rats treated with 2 mg/kg DomA i.p. have been sacrificed after 3 or 7 d and shown that GFAP and lectin staining could identify regions of reactive gliosis within areas of neurodegeneration however observed at higher magnifications compared to the ones used for neurodegeneration (Appel et al., 1997; Scallet et al., 2005).
- At 5 days and 3 months following DomA administration of male Wistar rats, a large number of OX-42 positive microglial cells exhibiting intense immunoreactivity in CA1 and CA3 regions of the hippocampus have been detected. With an antibody against GFAP, immunoreactive astrocytes have been found to be sparsely distributed in the hippocampus derived from DomA treated rats after 3 months' time interval (Ananth et al., 2003). At 5 days after the administration of DomA, GFAP positive astrocytes have been found increased in the hippocampus (Ananth et al., 2003).
Mercury
Young mice receiving a fish diet (MeHgCl) for 3 months exhibited in cortex a decrease of the chemokine Ccl2 and neuronal death, as measured by a decrease in cell density, as well as microglial reactivity (increase in Iba1-labelled cells) (Godefroy et al., 2012)
Perinatal exposure to MeHgCl (GD7-PD21, 0.5 mg/kg bw/day in drinking water) lead to a delayed decrease (PD 36) of cholinergic muscarinic receptors in cerebellum accompanied by astrogliosis (Roda et al., 2008).
Immature rat brain cell cultures maintained in 3D conditions were exposed to either MeHgCl or HgCl2 (10-9 – 10-6 M, for 10 days). This treatment caused microglial and astrocyte activation without neuronal death, but a reversible decrease of the expression of the neuronal marker MAP2 (Monnet-Tschudi et al., 1996 ; Eskes et al., 2002).
Adult marmoset exposed acutely to 5 mg Hg/kg/day p.o. exhibited apoptosis in occipital cortex, as well as glial reactivity (GFAP and Iba1 increased). Mercury content in occipital cortex was 31 mg/g (Yamamoto et al., 2012).
Monkeys exposed to MeHgCl (50 mg/bw for 6,12,18 months) showed microglial and astrocyte activation without any change in neuronal number. Both astrocyte and microglia accumulated elevated levels of inorganic mercury, suggesting a direct effect of mercury on glial cells (Charleston et al., 1996).
Human LUHMES cells as model of dopaminergic neurons and the human astrocyte cell line CFF-STTG1 were exposed to MeHgCl (0.25 -5 mM), thiomersal (0.25 – 5 mM) or HgCl2 (5-35 mM), what affected their cell viability. Neurons were much more sensitive than astrocytes (Lohren et al., 2015).
A direct activation of rat primary microglial cells and astrocytes was observed after exposure to MeHgCl (10-10-10-6 M, for 5 days). (Eskes et al., 2002).
Astrocyte + microglia in co-cultures exposed to mercury (1-5 mM for 30 min to 6 days) showed lower levels of GSH in microglia than in astrocytes (Ni et al., 2011 ; 2012).
Human primary astrocyte cell line exposed to MeHgCl (1.125 mM) for 24h and 72h did not exhibit an increase of GFAP, but of NfkB after the 72h (Malfa et al., 2014).
Sex dependency
In prairie voles 10 weeks exposure to 600 ppm HgCl2 in drinking water lead to an increase of TNF-a in hippocampus of male, but not in female (Curtis et al., 2011).
Acrylamide (acrylamide is a common food contaminant generated by heat processing)
Adult mice received 10, 20, 30 mg/kg bw for 4 weeks. The dose of 20 mg/kg bw caused neurological symptoms (ex. cognitive impairment) associated to an increased oxidative stress, a decrease of GSH and glial reactivity (GFAP and Iba1 increased) in cortex, hippocampus and striatum. An increase in TNF-a, IL-1b and i-NOS expression in all 3 brain regions was also observed. (Santhanasabepathy et al., 2015)
Isolated and/or co-cultures of microglial cells or astrocytes treated with acrylamide 0-1mM for 24-96h exhibited an increased release of TNF-a, IL-1b, IL-6 and G-CSF, suggesting a direct effect of acrylamide on glial cells (Zhao et al., 2017a,b,c).
Neonatal rat astrocytes treated with acrylamide (0.1-1mM) for 7, 11, 15, or 20 days increased their proliferation rate as measured by PCNA staining. Astrocyte proliferation is also a sign of reactivity. (Aschner et al., 2005).

Uncertainties and inconsistencies:
Pb
It is interesting to note that glial cells and in particular astrocytes are able to accumulate lead, suggesting that thes cells may be also a primary target of lead neurotoxic effects (Zurich et al., 1998; Lindhal et al., 1999).
Sobin and coworkers (2013) described a Pb-induced decrease in dentate gyrus volume associated with microglial reactivity at low dose of Pb (30 ppm), but not at high doses (330 ppm), plausibly due to the death of microglial cells at the high dose of Pb.
Pb decreased IL-6 secretion by isolated astrocytes (Qian et al., 2007). Such a decrease was also observed in isolated astrocytes treated with methylmercury, and was reverted in microglia astrocyte co-cultures, suggesting that cell-cell interactions can modify the response to a toxicant and that cultures of a single cell type may not be representative of the organ toxicity (Eskes et al., 2002).
Domoic acid
Adult male and female Sprague Dawley rats have received a single intraperitoneal (i.p.) injection of DomA (0, 1.0, 1.8 mg/kg) and have been sacrificed 3 h after the treatment. Histopathological analysis of these animals has shown no alterations for GFAP immunostaining in the dorsal hippocampus and olfactory bulb, indicating absence of reactive gliosis (Baron et al., 2013).
The exposed zebrafish from the 36-week treatment with DomA showed no neuroinflammation in brain (Hiolski et al., 2014). At the same time, microarray analysis revealed no significant changes in gfap gene expression, a marker of neuroinflammation and astrocyte activation (Hiolski et al., 2014).
Mercury
Mouse developmental exposure to 50 mM of HgCl2 in maternal drinking water from GD8 to PD21 did not induce any change in GM-CSF, IFN-g, IL-1b, IL-2, IL-4, IL-5, IL-6, IL-10, IL-12p70. IL-13, IL-17, MCP1, MIP2 and TNF-a measured by Luminex in brain slices of PD21 and PD70. No sex differences, but brain increase of IgG and increased sociability in females (Zhang et al., 2012).
3D rat brain cell cultures treated for 10 days with HgCl2 or MeHgCl (10-10 - 10-6 M) exhibited increased apotosis measured by TUNEL, but exclusively in immature cultures. The proportion of cells undergoing apoptotis was highest for astrocytes than for neurons. But the apoptotic nuclei were not associated with reactive microglial cells as evidenced by double staining (Monnet-Tschudi, 1998).
Acrylamide
A 2 weeks exposure to acrylamide in drinking water (44mg/kg/day) induced behavioral effects, such a decreased in locomotor activity, but with no effect at gene level on neuronal and inflammatory markers analyzed in somatosensory and motor cortex (Bowyer et al., 2009).

Quantitative understanding:
Is it known how much change in the first event is needed to impact the second? Are there known modulators of the response-response relationships? Are there models or extrapolation approaches that help describe those relationships?
Quantitative evalutation of this KER does not exist (gap of knowledge).

Taxonomic applicability:
California sea lions that have been exposed to the marine biotoxin DomA developed an acute or chronic toxicosis marked by seizures, whereas histopathological analysis revealed neuroinflammation characterised by gliosis (Kirkley et al., 2014).
Neuroinflammation has been described in mammals (rat, mouse, monkey, human).

References:
Acarin L, González B, Castellano B, Castro AJ. 1997. Quantitative analysis of microglial reaction to a cortical excitotoxic lesion in the early postnatal brain. ExpNeurol 147: 410-417.
Ahmad A, Shah SA, Badshah H, Kim MJ, Ali T, Yoon GH, et al. 2016. Neuroprotection by Vitamin C Against Ethanol-Induced Neuroinflammation Associated Neurodegeneration in the Developing Rat Brain. CNS Neurol Disord Drug Targets 15(3): 360-370.
Ananth C, Thameem DS, Gopalakrishnakone P, Kaur C. Domoic acid-induced neuronal damage in the rat hippocampus: changes in apoptosis related genes (bcl-2, bax, caspase-3) and microglial response. J Neurosci Res., 2001, 66: 177-190.
Ananth C, Gopalakrishnakone P, Kaur C. Induction of inducible nitric oxide synthase expression in activated microglia following domoic acid (DA)-induced neurotoxicity in the rat hippocampus. Neurosci Lett., 2003, 338: 49-52.
Appel NM, Rapoport SI, O’Callaghan JP, Bell JM, Freed LM. Sequelae of parenteral domoic acid administration in rats: comparison of effects on different metabolic markers in brain. Brain Res., 1997, 754: 55-64.
Aschner, M., Wu, Q., Friedman, M.A., 2005. Effects of acrylamide on primary neonatal rat astrocyte functions. Ann N Y Acad Sci. 1053, 444-54.
Ashwell K. 1990. Microglia and cell death in the developing mouse cerebellum. DevBrain Res 55: 219-230.
Ashwell K. 1991. The distribution of microglia and cell death in the fetal rat forebrain. DevBrain Res 58: 1-12.
Baratz R, Tweedie D, Wang JY, Rubovitch V, Luo W, Hoffer BJ, et al. 2015. Transiently lowering tumor necrosis factor-alpha synthesis ameliorates neuronal cell loss and cognitive impairments induced by minimal traumatic brain injury in mice. J Neuroinflammation 12: 45.
Baron AW, Rushton SP, Rens N, Morris CM, Blain PG, Judge SJ. Sex differences in effects of low level domoic acid exposure. Neurotoxicology, 2013, 34: 1-8.
Blank T, Prinz M. Microglia as modulators of cognition and neuropsychiatric disorders. Glia, 2013, 61: 62-70.
Bowyer, J.F., et al., 2009. The mRNA expression and histological integrity in rat forebrain motor and sensory regions are minimally affected by acrylamide exposure through drinking water. Toxicol Appl Pharmacol. 240, 401-11.
Cendes F, Andermann F, Carpenter S, Zatorre RJ, Cashman NR. Temporal lobe epilepsy caused by domoic acid intoxication: evidence for glutamate receptor-mediated excitotoxicity in humans. Ann Neurol., 1995, 37: 123-126.
Chandrasekaran A, Ponnambalam G, Kaur C. Domoic acid-induced neurotoxicity in the hippocampus of adult rats. Neurotox Res., 2004, 6:1 05-117.
Chapman GA, Moores K, Harrison D, Campbell CA, Stewart BR, Strijbos PJLM. Fractalkine Cleavage from Neuronal Membrans Represents an Acute Event in Inflammatory Response to Excitotoxic Brain Damage. J Neurosc., 2000, 20 RC87: 1-5.
Charleston JS, Body RL, Bolender RP, Mottet NK, Vahter ME, Burbacher TM: Changes in the number of astrocytes and microglia in the thalamus of the monkey Macaca fascicularis following long-term subclinical methylmercury exposure. NeuroToxicology 1996, 17:127-138.
Curtis, TJ., et al., 2011. Chronic inorganic mercury exposure induces sex-specific changes in central TNFalpha expression: importance in autism? Neurosci Lett. 504, 40-4.
Dommergues MA, Plaisant F, Verney C, Gressens P. 2003. Early microglial activation following neonatal excitotoxic brain damage in mice: a potential target for neuroprotection. Neuroscience 121(3): 619-628.
Eskes C, Honegger P, Juillerat-Jeanneret L, Monnet-Tschudi F. 2002. Microglial reaction induced by noncytotoxic methylmercury treatment leads to neuroprotection via interactions with astrocytes and IL-6 release. Glia 37(1): 43-52.
Farina C, Aloisi F, Meinl E. Astrocytes are active players in cerebral innate immunity. Trends Immunol, 2007, 28(3): 138-145.
Godefroy, D., et al., 2012. The chemokine CCL2 protects against methylmercury neurotoxicity. Toxicol Sci. 125, 209-18.
Hayward JH, Lee SJ. A Decade of Research on TLR2 Discovering Its Pivotal Role in Glial Activation and Neuroinflammation in Neurodegenerative Diseases. Experimental Neurobiology, 2014, 23(2): 138-147.
Hiolski EM, Kendrick PS, Frame ER, Myers MS, Bammler TK, Beyer RP, Farin FM, Wilkerson HW, Smith DR, Marcinek DJ, Lefebvre KA., Chronic low-level domoic acid exposure alters gene transcription and impairs mitochondrial function in the CNS. Aquat Toxicol., 2014, 155: 151-159.
Katsumoto A, Lu H, Miranda AS, Ransohoff RM. Ontogeny and functions of central nervous system macrophages. J Immunol., 2014, 193(6): 2615-2621.
Kirkley KS, Madl JE, Duncan C, Gulland FM, Tjalkens RB. Domoic acid-induced seizures in California sea lions (Zalophus californianus) are associated with neuroinflammatory brain injury. Aquat Toxicol., 2014, 156C: 259-268.
Kreutzberg GW. Microglia, the first line of defence in brain pathologies. Arzneimttelforsch, 1995, 45: 357-360.
Kreutzberg GW. Microglia : a sensor for pathological events in the CNS. Trends Neurosci., 1996, 19: 312-318.
Lindhal LS, Bird L, Legare ME, Mikeska G, Bratton GR, Tiffany-Castiglioni E. 1999. Differential ability of astroglia and neuronal cells to accumulate lead: Dependence on cell type and on degree of differentiation. ToxSci 50: 236-243.
Liu MC, Liu XQ, Wang W, Shen XF, Che HL, Guo YY, et al., Involvement of microglia activation in the lead induced long-term potentiation impairment. PLoS One, 2012, 7(8): e43924.
Lohren, H., et al., 2015. Toxicity of organic and inorganic mercury species in differentiated human neurons and human astrocytes. J Trace Elem Med Biol. 32, 200-8.
Lu J, Wu DM, Zheng YL, Hu B, Cheng W, Zhang ZF, Li MQ. Troxerutin counteracts domoic acid-induced memory deficits in mice by inhibiting CCAAT/enhancer binding protein β-mediated inflammatory response and oxidative stress. J Immunol., 2013, 190: 3466-3479.
Malfa, G.A., et al., 2014. "Reactive" response evaluation of primary human astrocytes after methylmercury exposure. J Neurosci Res. 92, 95-103.
Marin-Teva JL, Cuadros MA, Martin-Oliva D, Navascues J., Microglia and neuronal cell death. Neuron glia biology, 2011, 7(1): 25-40.
Mesuret G, Engel T, Hessel EV, Sanz-Rodriguez A, Jimenez-Pacheco A, Miras-Portugal MT, et al. 2014. P2X7 receptor inhibition interrupts the progression of seizures in immature rats and reduces hippocampal damage. CNS neuroscience & therapeutics 20(6): 556-564.
Monnet-Tschudi F, Zurich MG, Honegger P (1996) Comparison of the developmental effects of two mercury compounds on glial cells and neurons in aggregate cultures of rat telencephalon. Brain Res 741:52-59
Monnet-Tschudi F (1998) Induction of apoptosis by Mercury Compounds depends on maturation and is not associated with microglial activation. JNeurosciRes 53:361-367
Ni, M., et al., 2011. Comparative study on the response of rat primary astrocytes and microglia to methylmercury toxicity. Glia. 59, 810-20.
Ni, M., et al., 2012. Glia and methylmercury neurotoxicity. J Toxicol Environ Health A. 75, 1091-101.
Pulido OM. Domoic acid toxicologic pathology: a review. Mar Drugs, 2008, 6: 180-219.
Qian Y, Zheng Y, Weber D, Tiffany-Castiglioni E. 2007. A 78-kDa glucose-regulated protein is involved in the decrease of interleukin-6 secretion by lead treatment from astrocytes. American journal of physiology Cell physiology 293(3): C897-905.
Ransohoff RM, Brown MA. Innate immunity in the central nervous system. J Clin Invest., 2012, 122(4): 1164-1171.
Roda, E., et al., 2008. Cerebellum cholinergic muscarinic receptor (subtype-2 and -3) and cytoarchitecture after developmental exposure to methylmercury: an immunohistochemical study in rat. J Chem Neuroanat. 35, 285-94.
Rossi D. Astrocyte physiopathology: At the crossroads of intercellular networking, inflammation and cell death. Prog Neurobiol., 2015, 130: 86-120.
Ryan JC, Morey JS, Ramsdell JS, Van Dolah FM. Acute phase gene expression in mice exposed to the marine neurotoxin domoic acid. Neuroscience, 2005, 136: 1121-1132.
Santhanasabapathy, R., et al., 2015. Farnesol quells oxidative stress, reactive gliosis and inflammation during acrylamide-induced neurotoxicity: Behavioral and biochemical evidence. Neuroscience. 308, 212-27.
Scallet AC, Schmued LC, Johannessen JN. Neurohistochemical biomarkers of the marine neurotoxicant, domoic acid. Neurotoxicol Teratol., 2005, 27: 745-752.
Sobin C, Montoya MG, Parisi N, Schaub T, Cervantes M, Armijos RX. 2013. Microglial disruption in young mice with early chronic lead exposure. Toxicol Lett 220(1): 44-52.
Streit WJ, Conde J, Harrison JK. Chemokines and Alzheimer's disease. Neurobiol Aging., 2001, 22: 909-913.
Struzynska L. 2000. The protective role of astroglia in the early period of experimental lead toxicity in the rat. Acta Neurobiol Exp (Wars) 60(2): 167-173.
Struzynska L, Bubko I, Walski M, Rafalowska U. 2001. Astroglial reaction during the early phase of acute lead toxicity in the adult rat brain. Toxicology 165: 121-131.
Tiwari V, Chopra K. 2012. Attenuation of oxidative stress, neuroinflammation, and apoptosis by curcumin prevents cognitive deficits in rats postnatally exposed to ethanol. Psychopharmacology (Berl) 224(4): 519-535.
Wang, Y.T., et al., 2017. Acrolein acts as a neurotoxin in the nigrostriatal dopaminergic system of rat: involvement of alpha-synuclein aggregation and programmed cell death. Sci Rep. 7, 45741.
Yamamoto, M., et al., 2012. Increased expression of aquaporin-4 with methylmercury exposure in the brain of the common marmoset. J Toxicol Sci. 37, 749-63.
Zhang, Y., Bolivar, V.J., Lawrence, D.A., 2012. Developmental exposure to mercury chloride does not impair social behavior of C57BL/6 x BTBR F(1) mice. J Immunotoxicol. 9, 401-10.
Zhao, M., et al., 2017a. Effect of acrylamide-induced neurotoxicity in a primary astrocytes/microglial co-culture model. Toxicol In Vitro. 39, 119-125.
Zhao, M., et al., 2017b. Acrylamide-induced neurotoxicity in primary astrocytes and microglia: Roles of the Nrf2-ARE and NF-kappaB pathways. Food Chem Toxicol. 106, 25-35.
Zhao, W.Z., et al., 2017c. Neuroprotective Effects of Baicalein on Acrolein-induced Neurotoxicity in the Nigrostriatal Dopaminergic System of Rat Brain. Mol Neurobiol.
Zurich MG, Monnet-Tschudi F, Berode M, Honegger P. 1998. Lead acetate toxicity in vitro: Dependence on the cell composition of the cultures. Toxicol In Vitro 12(2): 191-196.
Zurich M-G, Eskes C, Honegger P, Bérode M, Monnet-Tschudi F. 2002. Maturation-dependent neurotoxicity of lead aceate in vitro: Implication of glial reactions. J Neurosc Res 70: 108-116.